hexadecanamide
Homo sapiens, Comparative Toxicogenomics Database, MeSH C014025

Effects on cell and tissue processes:
- [bisphenol A affects fatty acid derivative metabolic process] which results in increased abundance of hexadecanamide, in Plasma (PMID 29627605)
